MNXR206869: reaction in the MetaNetX namespace

Reaction: diglyceride (MNXM1560580) + Sm (D18:1/22:1), Sphingomyelin (MNXM1560756) = N-acylsphingosine (MNXM1563937) + Phosphatidylcholine (MNXM1564056)
Not balanced or not checked.
Compounds:
- diglyceride (MNXM1560580; vmhM:dag_hs), C47H68O5, charge 0, SMILES CCC=CCC=CCC=CCC=CCC=CCC=CCCC(=O)OCC(CO)OC(=O)CCC=CCC=CCC=CCC=CCC=CCC=CCC
- Sm (D18:1/22:1), Sphingomyelin (MNXM1560756; vmhM:sphmyln181221_hs), C45H90N2O6P, charge 1, SMILES CCCCCCCCC=CCCCCCCCCCCCC(O)=NC(COP(=O)(O)OCC[N+](C)(C)C)C(O)C=CCCCCCCCCCCCCC
- N-acylsphingosine (MNXM1563937; vmhM:crm_hs), C19H36NO3*, charge 0, SMILES [*]C(=O)N[C@@H](CO)[C@H](O)/C=C/CCCCCCCCCCCCC
- Phosphatidylcholine (MNXM1564056; vmhM:pchol_hs), C10H18NO8P*2, charge 0, SMILES [*]C(=O)OCC(COP(=O)([O-])OCC[N+](C)(C)C)OC([*])=O

The same reaction in each source database:
- VMH SMS11: Phosphatidylcholine + N-acylsphingosine => diglyceride + Sm (D18:1/22:1), Sphingomyelin
